Organism: Bos taurus
Source: PhosphoSitePlus kinase-substrate dataset
Notation: residue and position, then seven residues on each side, with modifiable residues in lower case

Substrates (1):
- ADCY1 (adenylate cyclase 1): S552 sEKLRNRsSFSTNVV (in vitro, rat kinase); S545 RRALRTAsEKLRNRs (in vitro, rat kinase)

Kinase: Camk4 (calcium/calmodulin dependent protein kinase IV)
